Relations of Homo sapiens STARD10 in PhosphoSitePlus, through Pathway Commons

STARD10 has its phosphorylation controlled by CSNK2A1 [PMID 17561512, 18669648, 19651622, 19764811, 21983960, 22115753 and 8 more].